SP-beta prophage

Organism: Bacillus subtilis 168
Source: SubtiWiki functional category

Genes and their functions:
- aimP (BSU_20850): control of aimR activity
- aimR (BSU_20860): control of phage SP beta lysogeny
- aimX (BSU_ncRNA_1): control of phage SP beta lysogeny
- bdbA (BSU_21460): oxidative folding of proteins
- bdbB (BSU_21440): oxidative folding of proteins
- bhlA (BSU_21420): unknown
- bhlB (BSU_21430): unknown
- blyA (BSU_21410): SPß-mediated lysis
- cwlP (BSU_21350): cell wall turnover
- ligB (BSU_20500): phage SP-beta replication
- mrpR (BSU_20790): control of lysis/ lysogeny of the SP beta prophage
- mtbP (BSU_20250): DNA modification
- nonA: confers resistance to infection with phage SP10
- nrdEB (BSU_20060): unknown
- pghZ (BSU_20460): polyglutamic acid degradation
- sprA (BSU_21660): excision of the SP-beta prophage
- sprB (BSU_19820): excision of SP-beta prophage
- sspC (BSU_19950): protection of spore DNA
- sunA (BSU_21480): exported antimicrobial peptide
- sunI (BSU_21490): immunity to sublancin
- sunS (BSU_21450): biosynthesis of the antimicrobial peptide sublancin
- sunT (BSU_21470): sublancin export and processing
- uvrX (BSU_21500): DNA repair after UV damage
- yojW (BSU_19999): unknown
- yokB (BSU_21650): unknown
- yokC (BSU_21640): unknown
- yokD (BSU_21630): unknown
- yokE (BSU_21620): unknown
- yokF (BSU_21610): unknown
- yokG (BSU_21600): unknown
- yokH (BSU_21590): unknown
- yokI (BSU_21580): competetion with other bacteria in biofilms
- yokJ (BSU_21570): inhibition of the cytotoxic activity of yokI
- yokK (BSU_21560): unknown
- yokL (BSU_21550): unknown
- yolA (BSU_21540): unknown
- yolB (BSU_21530): unknown
- yolC (BSU_21520): unknown
- yolD (BSU_21510): unknown
- yomD (BSU_21400): unknown
- yomE (BSU_21390): unknown
- yomF (BSU_21380): unknown
- yomG (BSU_21370): unknown
- yomH (BSU_21360): unknown
- yomJ (BSU_21340): unknown
- yomK (BSU_21330): unknown
- yomL (BSU_21320): unknown
- yomM (BSU_21300): unknown
- yomN (BSU_21290): unknown
- yomO (BSU_21280): unknown
- yomP (BSU_21270): unknown
- yomQ (BSU_21260): unknown
- yomR (BSU_21250): unknown
- yomS (BSU_21240): unknown
- yomT (BSU_21230): unknown
- yomU (BSU_21220): unknown
- yomV (BSU_21210): unknown
- yomW (BSU_21200): unknown
- yomX (BSU_21190): unknown
- yomY (BSU_21180): unknown
- yomZ (BSU_21170): unknown
- yonA (BSU_21160): unknown
- yonB (BSU_21150): unknown
- yonC (BSU_21140): unknown
- yonD (BSU_21130): unknown
- yonE (BSU_21120): unknown
- yonF (BSU_21110): unknown
- yonG (BSU_21100): unknown
- yonH (BSU_21090): unknown
- yonI (BSU_21080): unknown
- yonJ (BSU_21070): unknown
- yonK (BSU_21060): unknown
- yonN (BSU_21050): untwisting of the DNA double helix
- yonO (BSU_21040): transcription of late SP beta genes
- yonP (BSU_21030): unknown
- yonR (BSU_21020): repression of SP-beta prophage genes during lysogenic growth
- yonS (BSU_21010): unknown
- yonT (BSU_21000): unknown
- yonU (BSU_20990): unknown
- yonV (BSU_20980): unknown
- yonX (BSU_20970): unknown
- yopA (BSU_20960): unknown
- yopB (BSU_20950): unknown
- yopC (BSU_20940): unknown
- yopD (BSU_20930): unknown
- yopE (BSU_20920): unknown
- yopF (BSU_20910): unknown
- yopG (BSU_20900): unknown
- yopH (BSU_20890): unknown
- yopI (BSU_20880): unknown
- yopJ (BSU_20870): unknown
- yopM (BSU_20840): unknown
- yopN (BSU_20830): control of lysis/lysogeny in the SP beta phage
- yopO (BSU_20820): unknown
- yopP (BSU_20810): unknown
- yopQ (BSU_20800): unknown
- yopS (BSU_20780): unknown
- yopT (BSU_20770): unknown
- yopU (BSU_20760): unknown
- yopV (BSU_20750): unknown
- yopW (BSU_20740): unknown
- yopX (BSU_20730): unknown
- yopY (BSU_20720): unknown
- yopZ (BSU_20710): unknown
- yoqA (BSU_20700): unknown
- yoqB (BSU_20690): unknown
- yoqC (BSU_20680): unknown
- yoqD (BSU_20670): unknown
- yoqE (BSU_20660): unknown
- yoqF (BSU_20650): unknown
- yoqG (BSU_20640): unknown
- yoqH (BSU_20630): unknown
- yoqI (BSU_20620): unknown
- yoqJ (BSU_20610): unknown
- yoqK (BSU_20600): unknown
- yoqL (BSU_20590): unknown
- yoqM (BSU_20580): unknown
- yoqN (BSU_20570): unknown
- yoqO (BSU_20560): unknown
- yoqP (BSU_20550): unknown
- yoqR (BSU_20540): unknown
- yoqS (BSU_20530): unknown
- yoqT (BSU_20520): unknown
- yoqU (BSU_20510): unknown
- yoqW (BSU_20490): unknown
- yoqX (BSU_20480): unknown
- yoqY (BSU_20470): unknown
- yorA (BSU_20450): unknown
- yorB (BSU_20440): unknown
- yorC (BSU_20430): unknown
- yorD (BSU_20420): unknown
- yorE (BSU_20410): unknown
- yorF (BSU_20400): unknown
- yorG (BSU_20390): unknown
- yorH (BSU_20380): unknown
- yorI (BSU_20370): unknown
- yorJ (BSU_20360): unknown
- yorK (BSU_20350): unknown
- yorL (BSU_20340): unknown
- yorM (BSU_20330): unknown
- yorN (BSU_20320): unknown
- yorO (BSU_20310): unknown
- yorP (BSU_20300): unknown
- yorQ (BSU_20290): unknown
- yorR (BSU_20280): unknown
- yorS (BSU_20270): unknown
- yorT (BSU_20260): unknown
- yorV (BSU_20240): unknown
- yorW (BSU_20230): unknown
- yorX (BSU_20220): unknown
- yorY (BSU_20210): unknown
- yorZ (BSU_20200): unknown
- yosA (BSU_20190): unknown
- yosB (BSU_20180): unknown
- yosC (BSU_20170): unknown
- yosD (BSU_20160): unknown
- yosE (BSU_20150): unknown
- yosF (BSU_20140): unknown
- yosG (BSU_20130): unknown
- yosH (BSU_20120): unknown
- yosI (BSU_20110): unknown
- yosJ (BSU_20100): unknown
- yosK (BSU_20090): unknown
- yosL (BSU_20080): control of SPβ lysis/lysogeny
- yosM (BSU_20070): unknown
- yosP (BSU_20040): unknown
- yosQ (BSU_20050): unknown
- yosR (BSU_20030): unknown
- yosS (BSU_20020): nucleotide metabolism
- yosT (BSU_20010): unknown
- yosU (BSU_20000): unknown
- yosV (BSU_19990): unknown
- yosW (BSU_19980): unknown
- yosX (BSU_19970): unknown
- yotB (BSU_19940): unknown
- yotC (BSU_19930): unknown
- yotD (BSU_19920): unknown
- yotE (BSU_19910): unknown
- yotF (BSU_19900): unknown
- yotG (BSU_19890): unknown
- yotH (BSU_19880): unknown
- yotI (BSU_19870): unknown
- yotJ (BSU_19860): unknown
- yotK (BSU_19850): unknown
- yotL (BSU_19840): unknown
- yotM (BSU_19830): unknown
- youA (BSU_21229): unknown
- youB (BSU_21329): unknown
- yoyH (BSU_20928): unknown
- yoyI (BSU_20929): unknown
- yoyJ (BSU_20999): unknown
- yoyK/1 (BSU_21598): unknown
- yoyK/2 (BSU_21599): unknown
- yozP (BSU_21310): unknown

Parent categories: Prophages and mobile genetic elements > Prophages
